Organism: Pyrobaculum aerophilum (strain ATCC 51768 / DSM 7523 / JCM 9630 / CIP 104966 / NBRC 100827 / IM2)

Member: Bifunctional protein FolD, gene folD (PAE0220), UniProt Q8ZZK1, EC 1.5.1.5, 3.5.4.9
  (6R)-5,10-methylene-5,6,7,8-tetrahydrofolate + NADP(+) = (6R)-5,10-methenyltetrahydrofolate + NADPH [RHEA:22812]
  (6R)-5,10-methenyltetrahydrofolate + H2O = (6R)-10-formyltetrahydrofolate + H(+) [RHEA:23700]
  Function: Catalyzes the oxidation of 5,10-methylenetetrahydrofolate to 5,10-methenyltetrahydrofolate and then the hydrolysis of 5,10-methenyltetrahydrofolate to 10-formyltetrahydrofolate.
  Evidence for the pathway: by sequence model

Pathway: tetrahydrofolate interconversion (one-carbon metabolism) in Pyrobaculum aerophilum (strain ATCC 51768 / DSM 7523 / JCM 9630 / CIP 104966 / NBRC 100827 / IM2).
